MNXR106065: Resistance-Nodulation-Cell Division (RND)

Reaction: hydrogencarbonate (MNXM1094693) [side 1] + S-glutathionyl-ethacrynic-acid (MNXM162248) [side 1] + lithocholate (MNXM741060) [side 2] = hydrogencarbonate (MNXM1094693) [side 2] + S-glutathionyl-ethacrynic-acid (MNXM162248) [side 2] + lithocholate (MNXM741060) [side 1]
Mass and charge balanced. Transport between compartments.
EC numbers: 2.A.60.1.14

The same reaction in each source database:
- BiGG r2168 (Resistance-Nodulation-Cell Division (RND)): Bicarbonate [extracellular] + Lithocholate [cytosol] + S-glutathionyl-ethacrynic-acid [extracellular] = Bicarbonate [cytosol] + Lithocholate [extracellular] + S-glutathionyl-ethacrynic-acid [cytosol]
